Organism: Arabidopsis thaliana
Source: AGRIS AtRegNet

Targets (6):
- C4H (AT2G30490), cinnamate-4-hydroxylase: direct, Taylor-Teeples et al. 2014, PMID 25533953
- REV (AT5G60690), Homeobox-leucine zipper family protein / lipid-binding START domain-containing protein: direct, Taylor-Teeples et al. 2014, PMID 25533953
- PHB (AT2G34710), Homeobox-leucine zipper family protein / lipid-binding START domain-containing protein: direct, Taylor-Teeples et al. 2014, PMID 25533953
- PGSIP1 (AT3G18660), plant glycogenin-like starch initiation protein 1: direct, Taylor-Teeples et al. 2014, PMID 25533953
- IRX6 (AT5G15630), COBRA-like extracellular glycosyl-phosphatidyl inositol-anchored protein family: direct, Taylor-Teeples et al. 2014, PMID 25533953
- IRX3 (AT5G17420), Cellulose synthase family protein: direct, Taylor-Teeples et al. 2014, PMID 25533953

Regulon: DREB26 regulon
Regulator gene: AT1G21910, Integrase-type DNA-binding superfamily protein
